Insulin resistance in the retina: possible implications for certain ocular diseases
Insulin resistance in the retina: possible implications for certain ocular diseases. Zhaoxia Zheng, et al. Front Endocrinol (Lausanne). 2024;15:1415521. PMC11215121, F1

Insulin signaling transduction and insulin resistance. Insulin signaling pathways are complicated, among which the IRS/PI3K/Akt pathway has received much attention as it is well conserved and plays a role in many cellular processes. Firstly, as the capacity of insulin receptors to bind with ligands is a key factor in transduction, a downregulated number of insulin receptors and decreased insulin receptor affinity would significantly restrict normal insulin signaling. The latter could be due to mutations in insulin receptors and autoimmune antibodies against insulin receptors. Subsequently, any factors that reduce IRS phosphorylation or induce IRS phosphorylation at certain sites (such as serine IRS-1 phosphorylation at the 307 site) would impair downstream pathway transduction. Collectively, in this process, any abnormalities in these agents may impair normal insulin signaling transduction and lead to insulin resistance.

Possible Homo sapiens genes, matched automatically to the figure's text: IARS1, IRS1, IRS2, IRS4, AKT1, AKT2, AKT3, PIK3CA, PIK3CB, PIK3CD, PIK3CG, PIK3R3, PIK3R4, PIK3R5, PIK3R6, PIK3R1, PIK3R2
